Pathway figure: Protein Kinase R Modulates c-Fos and c-Jun Signaling to Promote Proliferation of Hepatocellular Carcinoma with Hepatitis C Virus Infection
Paper: Protein Kinase R Modulates c-Fos and c-Jun Signaling to Promote Proliferation of Hepatocellular Carcinoma with Hepatitis C Virus Infection. Takao Watanabe, et al. PLoS One. 2013;8(7):e67750. PMC3699507, F6
Automatic matches of the figure's words to Homo sapiens gene names (unchecked): ANGPT1, ANGPT2, ANGPT4, AREG, BDNF, CSF1, EFNA1, EFNA2, EFNA3, EFNA4, EFNA5, EGF, EREG, FGF1, FGF10, FGF16, FGF17, FGF18, FGF19, FGF2, FGF20, FGF21, FGF22, FGF23, FGF3, FGF4, FGF5, FGF6, FGF7, FGF8, FGF9, FLT3LG, HGF, IGF1, IGF2, INS, KITLG, NGF, NTF3, NTF4, PDGFA, PDGFB, PDGFC, PDGFD, PGF, TGFA, VEGFA, VEGFB, VEGFC, VEGFD, KRAS, HRAS, NRAS, ZHX2, ARAF, BRAF, RAF1, EIF2AK2, MAP2K7, MAP2K1, MAP2K2, MAPK8, MAPK9, MAPK10, MAPK3, MAPK1, JUN, FOS, CXCL8

Caption: SP600125: inhibitor of c-Jun pathway. U0126: inhibitor of c-Fos pathway.
